Organism: Cupriavidus taiwanensis (strain DSM 17343 / BCRC 17206 / CCUG 44338 / CIP 107171 / LMG 19424 / R1) (Ralstonia taiwanensis (strain LMG 19424))

Sub-pathway: O-succinyl-L-homoserine from L-homoserine
Step 1 of 1: Homoserine O-succinyltransferase, gene metXS (RALTA_A0154), UniProt B2AGC8, EC 2.3.1.46
  L-homoserine + succinyl-CoA = O-succinyl-L-homoserine + CoA [RHEA:22008]
  Location: Cytoplasm
  Function: Transfers a succinyl group from succinyl-CoA to L-homoserine, forming succinyl-L-homoserine.
  Evidence for the pathway: by sequence model

Pathway: L-methionine biosynthesis via de novo pathway (amino-acid biosynthesis) in Cupriavidus taiwanensis (strain DSM 17343 / BCRC 17206 / CCUG 44338 / CIP 107171 / LMG 19424 / R1) (Ralstonia taiwanensis (strain LMG 19424)).
